EC 5.4.99.26: tRNA pseudouridine65 synthase (BRENDA)
Reaction: tRNA uridine65 = tRNA pseudouridine65
Class: Isomerases > Intramolecular transferases > Transferring other groups
Synonyms: TruC, YqcB

Protein:
- Escherichia coli [Del Campo 2001]

Substrates and products:
- tRNA uridine65 -> tRNA pseudouridine65 (pseudouridine sequencing of the relevant tRNAs isolated from a strain in which yqcB is deleted shows that YqcB specifically forms pseudouridine65 in tRNAAsp and tRNAIle1); Escherichia coli [Del Campo 2001]

Function:
- malfunction (pseudouridine sequencing of the relevant tRNAs isolated from a strain in which yqcB is deleted shows that YqcB is the synthase specific for C65 in tRNAAsp and tRNAIle1); Escherichia coli [Del Campo 2001]

Variants:
- D54T (inactive mutant enzyme); Escherichia coli [Del Campo 2001]

Names used:
- TruC; Escherichia coli [Del Campo 2001]
- YqcB; Escherichia coli [Del Campo 2001]

References:
[Del Campo 2001] Del Campo, M.; Kaya, Y.; Ofengand, J. Identification and site of action of the remaining four putative pseudouridine synthases in Escherichia coli (2001), RNA, 7, 1603-1615.